EC 3.2.1.55: non-reducing end alpha-L-arabinofuranosidase (BRENDA) (part 7 of 17)
Reaction: hydrolysis of terminal non-reducing alpha-L-arabinofuranoside residues in alpha-L-arabinosides

Protein in Aspergillus nidulans: studied in [Fernandez-Espinar 1994, Le Clinche 1997, De Ioannes 2000, Tsujibo 2002, Mauricio da Fonseca 2018]; axhA-2 (Q5AUX2) [Contesini 2017]
Natural substrates and products in Aspergillus nidulans: birchwood xylan + H2O -> L-arabinose + ? [Fernandez-Espinar 1994, De Ioannes 2000]; gum arabic + H2O -> L-arabinose + ? [Fernandez-Espinar 1994]; beet arabinan + H2O => L-arabinose + ? [De Ioannes 2000]
Substrates and products in Aspergillus nidulans: 4-nitrophenyl alpha-L-arabinofuranoside + H2O -> 4-nitrophenol + alpha-L-arabinofuranose [Fernandez-Espinar 1994, Contesini 2017]; alpha-L-arabinofuranosyl 4-methylumbelliferone + H2O -> methylumbelliferone + alpha-L-arabinofuranose [Fernandez-Espinar 1994]; L-arabinogalactan + H2O -> L-arabinose + ? [Fernandez-Espinar 1994]; phenyl alpha-L-arabinofuranoside + H2O => L-arabinose + phenol [Fernandez-Espinar 1994, Le Clinche 1997, De Ioannes 2000, Tsujibo 2002]; no activity with debranched arabinan, sugar beet arabinan, linear arabinan, larch arabinogalactan [Contesini 2017]; rye arabinoxylan + H2O -> arabinose + ? [Contesini 2017]; wheat arabinoxylan + H2O -> arabinose + ? [Contesini 2017]; 2,3-di-alpha-L-arabinofuranosyl xylotriose + H2O -> alpha-L-arabinose + ? [Mauricio da Fonseca 2018]; 2-alpha-L-arabinofuranosyl xylotriose + H2O -> alpha-L-arabinose + ? [Mauricio da Fonseca 2018]; 3-alpha-L-arabinofuranosyl xylobiose + H2O -> alpha-L-arabinose + ? [Mauricio da Fonseca 2018]
Activators (+) in Aspergillus nidulans: lactose (induces enzyme activity) [Fernandez-Espinar 1994]; xylose (induces enzyme activity) [Fernandez-Espinar 1994]
Inhibitors (-) in Aspergillus nidulans: Hg2+ [Fernandez-Espinar 1994, Le Clinche 1997, Tsujibo 2002]
KM in Aspergillus nidulans: 2.7 mM for 4-nitrophenyl alpha-L-arabinofuranoside [Fernandez-Espinar 1994]
kcat in Aspergillus nidulans: 354.17 s-1 for rye arabinoxylan (at pH 5.5 and 60°C) [Contesini 2017]; 361.74 s-1 for wheat arabinoxylan (at pH 5.5 and 60°C) [Contesini 2017]
Localisation in Aspergillus nidulans: extracellular [Fernandez-Espinar 1994, Le Clinche 1997, De Ioannes 2000]
Source tissue in Aspergillus nidulans: culture condition:sugarcane bagasse-grown cell [Contesini 2017]
Post-translational modification in Aspergillus nidulans: glycoprotein (the enzyme is N-glycosylated at asparagine 83) [Contesini 2017]
Variants in Aspergillus nidulans: N83Q (the mutant is not glycosylated but shows about wild type activity) [Contesini 2017]; Y312F (the mutant shows significantly reduced activity compared to the wild type enzyme) [Contesini 2017]; Y312S (the mutant shows significantly reduced activity compared to the wild type enzyme) [Contesini 2017]
Subunits in Aspergillus nidulans: x * 35500, SDS-PAGE [Contesini 2017]
Molecular weight in Aspergillus nidulans: 36000 Da (SDS-PAGE) [Fernandez-Espinar 1994]
pH optimum in Aspergillus nidulans: 5.5 (crude enzyme preparation) [Fernandez-Espinar 1994]; 7 [Fernandez-Espinar 1994]; 5.5 [Le Clinche 1997, Contesini 2017]
pH range in Aspergillus nidulans: 4.5-6 [Contesini 2017]
Temperature optimum in Aspergillus nidulans: 30 °C [Fernandez-Espinar 1994]; 55 °C (crude enzyme preparation) [Fernandez-Espinar 1994]; 65 °C [Le Clinche 1997]; 60-65 °C [Contesini 2017]
pH stability in Aspergillus nidulans: 3.5-5.5 (unstable above) [Fernandez-Espinar 1994]
Thermal stability in Aspergillus nidulans: 60 °C (half-life time 1.5 h, inactivation after 2 h at 70°C) [Fernandez-Espinar 1994]; 60 °C [Le Clinche 1997, Tsujibo 2002]
Cloning in Aspergillus nidulans: abfB gene, nucleotide sequence determined [De Ioannes 2000, Tsujibo 2002]; expressed in Escherichia coli Arctic cells [Contesini 2017]; expressed in Escherichia coli BL21(DE3) cells [Mauricio da Fonseca 2018]
Purification in Aspergillus nidulans: HisTrap column chromatography [Mauricio da Fonseca 2018]
Application in Aspergillus nidulans: degradation (enzyme of industrial interest because of its ability to improve hydrolytic action of other glycanases on hemicellulolytic polysaccharides) [Fernandez-Espinar 1994]
Names used in Aspergillus nidulans: alpha-L-arabinofuranosidase [Contesini 2017]; AN7908 [Contesini 2017]; GH62 [Contesini 2017]; ABF [Mauricio da Fonseca 2018]; Abf62A-m2,3 [Mauricio da Fonseca 2018]; GH62 alpha-L-arabinofuranosidase [Mauricio da Fonseca 2018]

Protein in Streptomyces chartreusis: GS901 [Matsuo 2000, Beylot 2001b, Tsujibo 2002]; P82593 [Lee 2001]; studied in [Beylot 2001a, Numan 2006]; A0A0K2SQX3 (isolated from soil in Kagawa University, Japan) [Matsunaga 2015]
Natural substrates and products in Streptomyces chartreusis: beet arabinan + H2O => L-arabinose + ? [Lee 2001, Beylot 2001b]; beet arabinan + H2O -> L-arabinose + ? [Beylot 2001a]
Substrates and products in Streptomyces chartreusis: L-arabinan + H2O -> (1,5-alpha-L-arabinose)25 + ? [Matsuo 2000, Lee 2001, Beylot 2001b]; L-arabinogalactan + H2O -> L-arabinose + ? [Matsuo 2000, Lee 2001]; L-arabinoxylan + H2O => L-arabinose + ? [Matsuo 2000, Lee 2001, Beylot 2001a, Beylot 2001b, Tsujibo 2002]; methyl 5-O-alpha-L-arabinofuranosyl-alpha-L-arabinofuranoside + H2O -> methyl alpha-L-arabinofuranoside + L-arabinofuranose [Matsuo 2000]; does not hydrolyse gum arabic or arabinoxylo-oligosaccharides, p-nitrophenyl alpha-arabinopyranoside, p-nitrophenyl-beta-D-xylopyranoside or p-nitrophenyl-beta-D-galactopyranoside [Matsuo 2000]; p-nitrophenyl-alpha-L-arabinofuranoside + H2O -> p-nitrophenol + L-arabinose [Matsuo 2000, Lee 2001, Beylot 2001a, Beylot 2001b, Tsujibo 2002]; phenyl alpha-L-arabinofuranoside + H2O => L-arabinose + phenol [Matsuo 2000, Lee 2001, Beylot 2001a, Beylot 2001b, Tsujibo 2002]; does not attack arabinoxylans [Beylot 2001a]; 2-O-alpha-L-arabinofuranosyl-alpha-L-arabinofuranoside + H2O -> alpha-L-arabinofuranose [Beylot 2001b]; 3-O-alpha-L-arabinofuranosyl-alpha-L-arabinofuranoside + H2O -> alpha-L-arabinofuranose [Beylot 2001b]; 5-O-alpha-L-arabinofuranosyl-alpha-L-arabinofuranoside + H2O -> alpha-L-arabinofuranose [Beylot 2001b]; 4-nitrophenyl alpha-L-arabinofuranoside + H2O -> 4-nitrophenol + L-arabinofuranose [Matsunaga 2015]; four genes in Streptomyces sp. JHA19 encode Galf-ases. One enzyme (beta-D-galactofuranosidase 2) is a Galf-specific hydrolase, that shows no activity with alpha-L-arabinofuranosides, while the other three (beta-D-galactofuranosidases 1, 3, and 4) are active as alpha-L-arabinofuranosidases (Araf-ases, EC 3.2.1.55) and also as beta-D-galactofuranosidases [Matsunaga 2015]
Specific activity in Streptomyces chartreusis: 3.16 µmol/min/mg (isoenzyme II) [Matsuo 2000]; 10.4 µmol/min/mg (isoenzyme I) [Matsuo 2000]
Function in Streptomyces chartreusis: evolution (four genes in Streptomyces sp. JHA19 encode Galf-ases. One enzyme (beta-D-galactofuranosidase 2) is a Galf-specific hydrolase, that shows no activity with alpha-L-arabinofuranosides, while the other three (beta-D-galactofuranosidases 1, 3, and 4) are also active as alpha-L-arabinofuranosidases (Araf-ases, EC 3.2.1.55)) [Matsunaga 2015]
Molecular weight in Streptomyces chartreusis: 37000 Da (isoenzyme II) [Matsuo 2000]; 80000 Da (isoenzyme I) [Matsuo 2000]; 37000 Da [Tsujibo 2002]; 37000 Da (method not mentioned) [Numan 2006]; 80000 Da (method not mentioned) [Numan 2006]
pH optimum in Streptomyces chartreusis: 7 (isoenzyme II) [Matsuo 2000]; 5.5 [Numan 2006]; 7 [Numan 2006]; 5.5 (assay at) [Matsunaga 2015]
Temperature optimum in Streptomyces chartreusis: 50 °C (isoenzyme II) [Matsuo 2000]; 55 °C [Matsuo 2000, Numan 2006]; 50 °C [Numan 2006]; 37 °C (assay at) [Matsunaga 2015]
Cloning in Streptomyces chartreusis: gene cloning of 2 isoenzymes, PCR products subcloned into pCR2.1 plasmids [Matsuo 2000, Tsujibo 2002]; orf2125, DNA and amino acid sequence determination and analysis, recombinant expression of N-termially 2 x His6- and Nus-tagged enzyme in Escherichia coli strain BL21(DE3)CodonPlus [Matsunaga 2015]
Purification in Streptomyces chartreusis: 2 isoenzymes [Matsuo 2000]; recombinant N-termially 2 x His6- and Nus-tagged enzyme from Escherichia coli strain BL21(DE3)CodonPlus, by nickel affinity chromatography, tag cleavage by HRV3C protease, followed by nickel affinity chromatography and ultrafiltration [Matsunaga 2015]
Application in Streptomyces chartreusis: biotechnology (degradation of lignocellulose, hemicellulose and pectin) [Numan 2006]; food industry (clarification of fruit juices for wine industry) [Numan 2006]
Names used in Streptomyces chartreusis: Afase I [Numan 2006]; Afase II [Numan 2006]; alpha-L-Afase [Numan 2006]; alpha-L-arabinofuranosidase [Numan 2006]; alpha-L-arabinofuranoside arabinofuranohydrolase [Numan 2006]; Araf-ase [Matsunaga 2015]; beta-D-galactofuranosidase 3 (UniProt) [Matsunaga 2015]; Galf-ase [Matsunaga 2015]; see also EC 3.2.1.146 [Matsunaga 2015]; ORF2125 (locus name) [Matsunaga 2015]

Protein in Cellvibrio japonicus: studied in [Beylot 2001a, Beylot 2001b, Numan 2006, Proctor 2005]
Natural substrates and products in Cellvibrio japonicus: beet arabinan + H2O -> L-arabinose + ? [Beylot 2001a]; wheat L-arabino-D-xylan + H2O -> L-arabinose + ? [Beylot 2001a, Beylot 2001b]; beet arabinan + H2O => L-arabinose + ? [Beylot 2001b]
Substrates and products in Cellvibrio japonicus: 1,5-alpha-L-arabinobiose + H2O -> L-arabinose [Beylot 2001a, Beylot 2001b]; 1,5-alpha-L-arabinotriose + 2 H2O -> 3 L-arabinose [Beylot 2001a, Beylot 2001b]; 1,5-L-arabinan + H2O => L-arabinose + ? [Beylot 2001a]; aryl-alpha-arabinofuranoside + H2O -> L-arabinose + aryl alcohol [Beylot 2001a]; L-arabinoxylan + H2O => L-arabinose + ? (preferentially removes alpha-1,2- and alpha-1,3-linked arabinofuranose side chains) [Beylot 2001a, Beylot 2001b]; p-nitrophenyl-alpha-L-arabinofuranoside + H2O -> p-nitrophenol + L-arabinose [Beylot 2001a, Beylot 2001b]; phenyl alpha-L-arabinofuranoside + H2O => L-arabinose + phenol [Beylot 2001a, Beylot 2001b]; 1,5-alpha-L-arabinofuranohexaose + H2O -> L-arabinose + L-arabinopentaose [Beylot 2001b]; 1,5-alpha-L-arabinotetraose + H2O -> L-arabinose [Beylot 2001b]; alpha-L-arabinofuranosyl 4-methylumbelliferone + H2O -> methylumbelliferone + alpha-L-arabinofuranose [Beylot 2001b]; L-arabinan + H2O -> (1,5-alpha-L-arabinose)25 + ? (preferentially removes alpha 1,2 and alpha 1,3-linked arabinofuranose side chains) [Beylot 2001b]; L-arabinopentaose + H2O -> L-arabinotetraose + L-arabinose [Beylot 2001b]; methylumbelliferyl-alpha-L-arabinofuranoside + H2O -> methylumbelliferone [Beylot 2001b]; sugar beet arabinan + H2O -> L-arabinofuranose + ? [Beylot 2001b]; wheat arabinoxylan + H2O -> L-arabinofuranose + ? [Beylot 2001b]; arabinan + H2O -> arabinotriose [Proctor 2005]
KM in Cellvibrio japonicus: 1.7 mM for arabinobiose (mutant E194A) [Beylot 2001a]; 0.042 mM for p-nitrophenyl-alpha-L-arabinofuranoside (mutant E194A) [Beylot 2001b]; 0.18 mM for p-nitrophenyl-alpha-L-arabinofuranoside [Beylot 2001b]; 0.26 mM for 4-methylumbelliferyl-alpha-L-arabinofuranoside [Beylot 2001b]; 0.27 mM for wheat arabinoxylan [Beylot 2001b]; 0.33 mM for sugar beet arabinan [Beylot 2001b]; 1.58 mM for arabinobiose [Beylot 2001b]; 1.7 mM for arabinobiose [Beylot 2001b]
Localisation in Cellvibrio japonicus: outer membrane [Beylot 2001a]
Molecular weight in Cellvibrio japonicus: 55000 Da (Abf51A, antibody cross reaction, Western blot) [Beylot 2001a]; 57000 Da (SDS-PAGE) [Beylot 2001b]; 57000 Da (method not mentioned) [Numan 2006]
pH optimum in Cellvibrio japonicus: 5.5 [Beylot 2001b, Numan 2006]
Temperature optimum in Cellvibrio japonicus: 55 °C (optimum below 55°C) [Numan 2006]; 27 °C [Proctor 2005]
Crystal structure in Cellvibrio japonicus: hanging drop method [Proctor 2005]
Cloning in Cellvibrio japonicus: 2 genes, abf51A and abf62A, transposon mutagenesis [Beylot 2001a]; gene abf51A amplified by PCR [Beylot 2001b]; expressed in Escherichia coli [Proctor 2005]
Purification in Cellvibrio japonicus: anion exchange and gel filtration [Proctor 2005]
Application in Cellvibrio japonicus: biotechnology (degradation of lignocellulose, hemicellulose and pectin) [Numan 2006]; food industry (clarification of fruit juices for wine industry) [Numan 2006]; biotechnology (degradation) [Proctor 2005]
Names used in Cellvibrio japonicus: ABF [Numan 2006]; alpha-L-Afase [Numan 2006]; alpha-L-arabinofuranosidase [Numan 2006]; alpha-L-arabinofuranoside arabinofuranohydrolase [Numan 2006]; Arb43A [Proctor 2005]; exo-arabinanase 43A [Proctor 2005]

Protein in Bifidobacterium adolescentis: studied in [Debeche 2000, Ferre 2000, Beylot 2001b, Lagaert 2010, Mauricio da Fonseca 2018]; axhD3 (Q5JB56) [Wang 2018a]
Natural substrates and products in Bifidobacterium adolescentis: arabinoxylan oligosaccharides + H2O -> L-arabinose + ? [Lagaert 2010]; barley arabinoxylan + H2O -> L-arabinose + ? (on barley arabinoxylan-0.76 the combination of isoform AbfA and AXH-d3 cleaves 35% of the total arabinose) [Lagaert 2010]; rye arabinoxylan + H2O -> L-arabinose (on rye arabinoxylan-0.52 the combination of isoform AbfA and AXH-d3 cleaves 30% of the total arabinose) [Lagaert 2010]; sugar beet arabinan + H2O -> L-arabinose + ? (isoforms AbfB and AXH-d3 cleave small amounts of L-arabinose from sugar beet arabinan (4% and 2% of the total arabinoses, respectively)) [Lagaert 2010]; wheat arabinoxylan + H2O -> L-arabinose + ? (recombinant isoform AbfA acts synergistically with isoforms AbfB and AXH-d3. In combination with AXH-d3, it releases 60% of L-arabinose from wheat arabinoxylan. Isoform AbfA does not act on di-linked arabinoses, but does release mono(2)-linked arabinoses present in wheat arabinoxylan-0.51) [Lagaert 2010]
Substrates and products in Bifidobacterium adolescentis: L-arabinoxylan + H2O => L-arabinose + ? [Debeche 2000, Ferre 2000, Beylot 2001b]; phenyl alpha-L-arabinofuranoside + H2O => L-arabinose + phenol [Debeche 2000, Ferre 2000, Beylot 2001b]; 4-nitrophenyl alpha-L-arabinofuranoside + H2O -> 4-nitrophenol + alpha-L-arabinofuranose [Lagaert 2010]; 4-nitrophenyl beta-D-xylopyranoside + H2O -> 4-nitrophenol + beta-D-xylopyranose (substrate for isoform AbfA) [Lagaert 2010]; isoform AbfB shows no activity with 4-nitrophenyl beta-D-xylopyranoside, isoforms AbfB and AXH-d3 are not active on debranched arabinan. All three isozymes, AfbA, AfbB and AXH-d3, lack activity against xyloglucan [Lagaert 2010]; 2,3-di-alpha-L-arabinofuranosyl xylotriose + H2O -> alpha-L-arabinose + ? [Mauricio da Fonseca 2018]; 2-alpha-L-arabinofuranosyl xylotriose + H2O -> alpha-L-arabinose + ? [Mauricio da Fonseca 2018]; 3-alpha-L-arabinofuranosyl xylobiose + H2O -> alpha-L-arabinose + ? [Mauricio da Fonseca 2018]; di-2,3-arabinoxylan + H2O -> ? [Wang 2018a]; no activity with mono-2,3-arabinoxylan [Wang 2018a]; wheat arabinoxylan + H2O -> alpha-L-arabinofuranose + ? [Wang 2018a]
Subunits in Bifidobacterium adolescentis: x * 60000, recombinant isoform AXH-d3, SDS-PAGE [Lagaert 2010]; x * 63000, recombinant isoform AbfA, SDS-PAGE [Lagaert 2010]; x * 87000, recombinant isoform AbfB, SDS-PAGE [Lagaert 2010]; x * 59300, calculated from amino acid sequence [Wang 2018a]
Molecular weight in Bifidobacterium adolescentis: 60000 Da (x * 60000, recombinant isoform AXH-d3, SDS-PAGE) [Lagaert 2010]; 63000 Da (x * 63000, recombinant isoform AbfA, SDS-PAGE) [Lagaert 2010]; 87000 Da (x * 87000, recombinant isoform AbfB, SDS-PAGE) [Lagaert 2010]
pH optimum in Bifidobacterium adolescentis: 6 (optimal pH value for the hydrolysis of 4-nitrophenyl alpha-L-arabinofuranoside for recombinant isoforms AbfA and AbfB) [Lagaert 2010]; 6.5 [Wang 2018a]
Temperature optimum in Bifidobacterium adolescentis: 30 °C (optimal temperature for the hydrolysis of 4-nitrophenyl alpha-L-arabinofuranoside is 50 °C for recombinant isoform AbfB) [Lagaert 2010]; 50 °C (optimal temperature for the hydrolysis of 4-nitrophenyl alpha-L-arabinofuranoside is 50 °C for recombinant isoform AbfA) [Lagaert 2010]
Thermal stability in Bifidobacterium adolescentis: 55 °C (the enzyme retains 0.03% activity after 1 h of incubation at 55°C) [Wang 2018a]
Cloning in Bifidobacterium adolescentis: arfI and arfII, genes encoding alpha-L-arabinofuranosidase [Debeche 2000]; expressed in Escherichia coli BL21(DE3) cells [Lagaert 2010, Mauricio da Fonseca 2018]; expressed in Escherichia coli BL21(lambdaDE3) cells [Wang 2018a]
Purification in Bifidobacterium adolescentis: HisTrap column chromatography [Lagaert 2010, Mauricio da Fonseca 2018]; Ni-NTA resin column chromatography and Uno-Q column chromatography [Wang 2018a]
Names used in Bifidobacterium adolescentis: arabinoxylan arabinofuranohydrolase [Debeche 2000, Ferre 2000]; AbfA (recombinant isoform) [Lagaert 2010]; AbfB (recombinant isoform) [Lagaert 2010]; alpha-L-arabinofuranosidase [Lagaert 2010, Wang 2018a]; AXH-d3 (recombinant isoform) [Lagaert 2010]; ABF [Mauricio da Fonseca 2018]; AXH-d3 [Mauricio da Fonseca 2018]; GH43 alpha-L-arabinofuranosidase [Mauricio da Fonseca 2018]; Abf62A [Wang 2018a]

Protein in Streptomyces coelicolor: studied in [Matsuo 2000, Lee 2001, Shallom 2002a]; abfB (O54161) [Tsujibo 2002, Maehara 2014]
Natural substrates and products in Streptomyces coelicolor: L-arabinoxylan + H2O -> ? (the enzyme efficiently removes the alpha-L-arabinosyl substituents from arabinoxylan) [Maehara 2014]
Substrates and products in Streptomyces coelicolor: phenyl alpha-L-arabinofuranoside + H2O => L-arabinose + phenol [Matsuo 2000, Lee 2001, Tsujibo 2002, Shallom 2002a]; 4-nitrophenyl alpha-L-arabinofuranoside + H2O -> 4-nitrophenol + L-arabinofuranose [Maehara 2014]; substrate specificity and substrate-binding mechanism, overview [Maehara 2014]; wheat L-arabinoxylan + H2O -> ? (the enzyme efficiently removes the alpha-L-arabinosyl substituents from arabinoxylan) [Maehara 2014]
KM in Streptomyces coelicolor: kinetics of mutant enzymes, overview [Maehara 2014]; 1.9 mM for 4-nitrophenyl-alpha-L-arabinofuranoside (ph 5.5, 37°C, recombinant wild-type enzyme) [Maehara 2014]; 7.3 mM for wheat L-arabinoxylan (ph 5.5, 37°C, recombinant wild-type enzyme) [Maehara 2014]
kcat in Streptomyces coelicolor: 0.02 s-1 for 4-nitrophenyl-alpha-L-arabinofuranoside (ph 5.5, 37°C, recombinant wild-type enzyme) [Maehara 2014]; 0.3 s-1 for wheat L-arabinoxylan (ph 5.5, 37°C, recombinant wild-type enzyme) [Maehara 2014]
kcat/KM in Streptomyces coelicolor: 0.011 mM-1 s-1 for 4-nitrophenyl-alpha-L-arabinofuranoside (pH 5.5, 37°C, recombinant wild-type enzyme) [Maehara 2014]; 0.042 mM-1 s-1 for wheat L-arabinoxylan (pH 5.5, 37°C, recombinant wild-type enzyme) [Maehara 2014]
Function in Streptomyces coelicolor: evolution (the enzyme belongs to the family 62 glycoside hydrolase, GH62. The crystal structure comprises a carbohydrate-binding module family 13 domain at its N-terminus and a catalytic domain at its C-terminus) [Maehara 2014]; the catalytic domain is a five-bladed beta-propeller consisting of five radially oriented anti-parallel beta-sheets, substrate binding at five subsites in the catalytic cleft and an L-arabinose-binding pocket at the bottom of the cleft. Asp202 and Glu361 are catalytic residues, and Trp270, Tyr461, and Asn462 are involved in the substrate-binding site for discriminating the substrate structures [Maehara 2014]
Localisation in Streptomyces coelicolor: extracellular [Maehara 2014]
Variants in Streptomyces coelicolor: D165E (site-directed mutagenesis) [Maehara 2014]; D165N (site-directed mutagenesis) [Maehara 2014]; D202N (site-directed mutagenesis, inactive mutant) [Maehara 2014]; E324Q (site-directed mutagenesis) [Maehara 2014]; E361Q (site-directed mutagenesis, inactive mutant) [Maehara 2014]; N425Q (site-directed mutagenesis) [Maehara 2014]; N462Q (site-directed mutagenesis, the mutant shows 30% reduced activity compared to the wild-type enzyme) [Maehara 2014]; W233A (site-directed mutagenesis) [Maehara 2014]; W233F (site-directed mutagenesis) [Maehara 2014]; W233Y (site-directed mutagenesis) [Maehara 2014]; W270A (site-directed mutagenesis, the mutant shows 70% reduced activity compared to the wild-type enzyme) [Maehara 2014]; W270F (site-directed mutagenesis, the mutant shows 70% reduced activity compared to the wild-type enzyme) [Maehara 2014]; W270Y (site-directed mutagenesis, the mutant shows 50% reduced activity compared to the wild-type enzyme) [Maehara 2014]; Y424A (site-directed mutagenesis) [Maehara 2014]; Y424F (site-directed mutagenesis) [Maehara 2014]; Y424W (site-directed mutagenesis) [Maehara 2014]; Y461A (site-directed mutagenesis, the mutant shows 20% reduced activity compared to the wild-type enzyme) [Maehara 2014]; Y461F (site-directed mutagenesis, the mutant shows 80% reduced activity compared to the wild-type enzyme) [Maehara 2014]; Y461W (site-directed mutagenesis, the mutant shows reduced activity compared to the wild-type enzyme) [Maehara 2014]
pH optimum in Streptomyces coelicolor: 5.5-6 (assay at) [Maehara 2014]
Temperature optimum in Streptomyces coelicolor: 30-45 °C (assay at) [Maehara 2014]
Crystal structure in Streptomyces coelicolor: purified recomnbinant enzyme free or complexed with mercury derivative, L-arabinose, or xylooligosaccharides, sitting drop vapour diffusion method, mixing of 0.0012 ml of 8.3 mg/ml protein in 2 mM Tris-HCl buffer, pH 7.0, and 20 mM NaCl, with 0.001 ml of reservoir solution containing 20% w/v PEG 3350 and 0.2 M tripotassium citrate, pH 8.3, 20°C, X-ray diffraction structure determination and analysis at 1.4-2.1 A resolution, model building and molecular refinement [Maehara 2014]
Cloning in Streptomyces coelicolor: cDNA isolation [Lee 2001]; recombinant expression of wild-type and mutant enzymes in Streptomyces lividans strain 1326 and secretion to the culture medium [Maehara 2014]
Purification in Streptomyces coelicolor: recombinant wild-type and mutant enzymes from Streptomyces lividans strain 1326 culture medium by affinity chromatography using lactosyl-Sepharose, dialysis and ultrafiltration [Maehara 2014]
Names used in Streptomyces coelicolor: exo-alpha-L-arabinofuranosidase (UniProt) [Maehara 2014]; ScAraf62A [Maehara 2014]

Protein in Streptomyces thermoviolaceus: OPC-520 [Tsujibo 2002]; studied in [Numan 2006, Wang 2018a]
Natural substrates and products in Streptomyces thermoviolaceus: oat spelt xylan + H2O -> L-arabinose + ? [Tsujibo 2002]
Substrates and products in Streptomyces thermoviolaceus: L-arabinoxylan + H2O => L-arabinose + ? [Tsujibo 2002]; no hydrolysis observed with birchwood xylan, linear 1,5-arabinan, arabinogalactan, gum arabic, p-nitrophenyl alpha-L-arabinopyranoside, p-nitrophenyl beta-D-xylopyranoside, p-nitrophenyl beta-D-galactopyranoside or p-nitrophenyl beta-D-glucopyranoside [Tsujibo 2002]; p-nitrophenyl-alpha-L-arabinofuranoside + H2O -> p-nitrophenol + L-arabinose [Tsujibo 2002]; phenyl alpha-L-arabinofuranoside + H2O => L-arabinose + phenol [Tsujibo 2002]; mono-2,3-arabinoxylan + H2O -> ? [Wang 2018a]; no activity with di-2,3-arabinoxylan [Wang 2018a]; wheat arabinoxylan + H2O -> alpha-L-arabinofuranose + ? [Wang 2018a]
Metals and ions in Streptomyces thermoviolaceus: Ca2+ (weak stimulation of the enzyme activity) [Tsujibo 2002]
Inhibitors (-) in Streptomyces thermoviolaceus: Cd2+ [Tsujibo 2002]; Co2+ [Tsujibo 2002]; Cu2+ [Tsujibo 2002]; EDTA [Tsujibo 2002]; Hg2+ [Tsujibo 2002]; Ni2+ [Tsujibo 2002]; p-chloromercuribenzoate [Tsujibo 2002]
Variants in Streptomyces thermoviolaceus: R239A (the activity of the mutant enzyme with wheat arabinoxylan is reduced by 100times compared to the wild type enzyme) [Wang 2018a]; R239A/F212A (the activity of the mutant enzyme with wheat arabinoxylan is reduced by 200times compared to the wild type enzyme) [Wang 2018a]; R239A/F212A/I233A (the activity of the mutant enzyme with wheat arabinoxylan is reduced by 8000times compared to the wild type enzyme) [Wang 2018a]; R239A/I233A (the activity of the mutant enzyme with wheat arabinoxylan is reduced by 250times compared to the wild type enzyme) [Wang 2018a]; R239K (the activity of the mutant enzyme with wheat arabinoxylan is reduced by 100times compared to the wild type enzyme) [Wang 2018a]; R239S (the activity of the mutant enzyme with wheat arabinoxylan is reduced by 150times compared to the wild type enzyme) [Wang 2018a]
Subunits in Streptomyces thermoviolaceus: x * 35900, calculated from amino acid sequence [Wang 2018a]
Molecular weight in Streptomyces thermoviolaceus: 35990 Da (calculated from amino acid sequence) [Tsujibo 2002]; 37000 Da (SDS-PAGE) [Tsujibo 2002]; 37000 Da (method not mentioned) [Numan 2006]
pH optimum in Streptomyces thermoviolaceus: 5 [Tsujibo 2002, Numan 2006]; 7 [Wang 2018a]
Temperature optimum in Streptomyces thermoviolaceus: 60 °C [Tsujibo 2002, Numan 2006]
Thermal stability in Streptomyces thermoviolaceus: 50-80 °C (stable up to 50°C, retains 50% original activity at 80°C) [Tsujibo 2002]; 55 °C (the enzyme retains 73% activity after 1 h of incubation at 55°C) [Wang 2018a]
Cloning in Streptomyces thermoviolaceus: cloning and sequencing of the gene stxIV encoding alpha-L-arabinofuranosidase, expressed in Escherichia coli JM109 [Tsujibo 2002]; expressed in Escherichia coli BL21(lambdaDE3) cells [Wang 2018a]
Purification in Streptomyces thermoviolaceus: recombinant enzyme, expressed in Escherichia coli [Tsujibo 2002]; Ni-NTA resin column chromatography and Uno-Q column chromatography [Wang 2018a]
Application in Streptomyces thermoviolaceus: biotechnology (degradation of lignocellulose, hemicellulose and pectin) [Numan 2006]; food industry (clarification of fruit juices for wine industry) [Numan 2006]
Names used in Streptomyces thermoviolaceus: alpha-L-Afase [Numan 2006]; alpha-L-arabinofuranosidase [Numan 2006, Wang 2018a]; alpha-L-arabinofuranoside arabinofuranohydrolase [Numan 2006]; STX-IV [Numan 2006]; Abf62A [Wang 2018a]

Protein in Fusarium oxysporum: f.lupini [Uesaka 1978]; F3 [Christakopoulos 2000]; 2 isozymes ABF1 and ABF2 [Panagiotou 2003]; foaf2 (B6F261) [Maruta 2017]
Natural substrates and products in Fusarium oxysporum: beet arabinan + H2O => L-arabinose + ? [Uesaka 1978, Christakopoulos 2000]; wheat straw xylan + H2O -> L-arabinose + ? [Christakopoulos 2000]
Substrates and products in Fusarium oxysporum: L-arabinoxylan + H2O => L-arabinose + ? [Uesaka 1978]; phenyl alpha-L-arabinofuranoside + H2O => L-arabinose + phenol [Uesaka 1978, Christakopoulos 2000]; L-arabinan + H2O -> (1,5-alpha-L-arabinose)25 + ? [Christakopoulos 2000]; L-arabinogalactan + H2O -> L-arabinose + ? [Christakopoulos 2000]; does not hydrolyze p-nitrophenyl-alpha-L-arabinopyranoside [Christakopoulos 2000]; p-nitrophenyl-alpha-L-arabinofuranoside + H2O -> p-nitrophenol + L-arabinose [Christakopoulos 2000]; 4-nitrophenyl alpha-L-arabinofuranoside + H2O -> 4-nitrophenol + alpha-L-arabinofuranose [Panagiotou 2003, Maruta 2017]; arabinan + H2O -> alpha-L-arabinofuranose (from sugar beet, not from wheat) [Panagiotou 2003]; arabinoxylan + H2O -> alpha-L-arabinofuranose + ? (soluble or insoluble) [Panagiotou 2003]; no activity with substrates containing ferulic acid ester linked to C5 and C2 linkages of 4-nitrophenyl alpha-L-arabinofuranoside [Panagiotou 2003]; gum arabic + H2O -> arabinose [Maruta 2017]
KM in Fusarium oxysporum: 0.28 mM for 4-nitrophenyl-alpha-L-arabinofuranoside (pH 6.0, 45°C, isozyme ABF2) [Panagiotou 2003]; 0.39 mM for 4-nitrophenyl-alpha-L-arabinofuranoside (pH 6.0, 45°C, isozyme ABF1) [Panagiotou 2003]
Specific activity in Fusarium oxysporum: 6.42 µmol/min/mg [Christakopoulos 2000]; 3.88 µmol/min/mg (purified isozyme ABF1) [Panagiotou 2003]; 10 µmol/min/mg (purified isozyme ABF2) [Panagiotou 2003]
Localisation in Fusarium oxysporum: extracellular [Christakopoulos 2000, Panagiotou 2003]
Source tissue in Fusarium oxysporum: effect of carbon sources in the medium on enzyme production of the culture, overview [Panagiotou 2003]
Subunits in Fusarium oxysporum: trimer [Panagiotou 2003]
Molecular weight in Fusarium oxysporum: 66000 Da (gel filtration, SDS-PAGE) [Christakopoulos 2000]; 180000 Da (isozyme ABF2) [Panagiotou 2003]; 200000 Da (isozyme ABF1) [Panagiotou 2003]
pH optimum in Fusarium oxysporum: 6 [Christakopoulos 2000]
Temperature optimum in Fusarium oxysporum: 55-60 °C [Christakopoulos 2000]; 60 °C [Christakopoulos 2000]; 50-55 °C (isozyme ABF2) [Panagiotou 2003]; 55-60 °C (isozyme ABF1) [Panagiotou 2003]
pI in Fusarium oxysporum: 6 (isozyme ABF1) [Panagiotou 2003]; 7.1 (isozyme ABF2) [Panagiotou 2003]
Thermal stability in Fusarium oxysporum: 50 °C (1 h, complete loss of activity of isozyme ABF1, 37% remaining activity of isozyme ABF2) [Panagiotou 2003]
Cloning in Fusarium oxysporum: expressed in Escherichia coli BL21(DE3) cells [Maruta 2017]
Purification in Fusarium oxysporum: ABF1, 7.9fold, and ABF2, 20.4fold, to homogeneity [Panagiotou 2003]
Application in Fusarium oxysporum: agriculture (arabinoxylans are important animal feed components) [Christakopoulos 2000]
Names used in Fusarium oxysporum: ABF [Panagiotou 2003]; alpha-L-arabinofuranosidase [Panagiotou 2003]; AF2 [Maruta 2017]; alpha-L-arabinosidase [Maruta 2017]

References:
[Uesaka 1978] Uesaka, E.; Sato, M.; Raiju, M.; Kaji, A. alpha-L-Arabinofuranosidase from Rhodotorula flava (1978), J. Bacteriol., 133, 1073-1077.
[Fernandez-Espinar 1994] Fernandez-Espinar, M.T.; Pena, J.L.; Pinaga, F.; Valles, S. alpha-L-arabinofuranosidase production by Aspergillus nidulans (1994), FEMS Microbiol. Lett., 115, 107-112.
[Le Clinche 1997] Le Clinche, F.; Pinaga, F.; Ramon, D.; Valles, S. alpha-L-arabinofuranosidases from Aspergillus terreus with potential application in enology: Induction, purification, and characterization (1997), J. Agric. Food Chem., 45, 2379-2383.
[Debeche 2000] Debeche, T.; Cummings, N.; Connerton, I.; Debeire, P.; O'Donohue, M.J. Genetic and biochemical characterization of a highly thermostable alpha-L-arabinofuranosidase from Thermobacillus xylanilyticus (2000), Appl. Environ. Microbiol., 66, 1734-1736.
[De Ioannes 2000] De Ioannes, P.; Peirano, A.; Steiner, J.; Eyzaguirre, J. An alpha-L-arabinofuranosidase from Penicillium purpurogenum: Production, purification and properties (2000), J. Biotechnol., 76, 253-258.
[Christakopoulos 2000] Christakopoulos, P.; Katapodis, P.; Hatzinikolaou, D.G.; Kekos, D.; Macris, B.J. Purification and characterization of an extracellular alpha-L-arabinofuranosidase from Fusarium oxysporum (2000), Appl. Biochem. Biotechnol., 87, 127-133.
[Ferre 2000] Ferre, H.; Borberg, A.; Duus, J.OE.; Thomsen, K.K. A novel type of arabinoxylan arabinofuranohydrolase isolated from germinated barley. Analysis of substrate preference and specificity by nano-probe NMR (2000), Eur. J. Biochem., 267, 6633-6641.
[Matsuo 2000] Matsuo, N.; Kaneko, S.; Kuno, A.; Kobayashi, H.; Kusakabe, I. Purification, characterization and gene cloning of two alpha-L-arabinofuranosidases from Streptomyces chartreusis GS901 (2000), Biochem. J., 346, 9-15.
[Lee 2001] Lee, R.C.; Burton, R.A.; Hrmova, M.; Fincher, G.B. Barley arabinoxylan arabinofuranohydrolases: Purification, characterization and determination of primary structures from cDNA clones (2001), Biochem. J., 356, 181-189.
[Beylot 2001a] Beylot, M.H.; Emani, K.; McKie, V.A.; Gilbert, H.J.; Pell, G. Pseudomonas cellulosa expresses a single membrane-bound glycoside hydrolase family 51 arabinofuranosidase (2001), Biochem. J., 385, 599-605.
[Beylot 2001b] Beylot, M.H.; McKie, V.A.; Voragen, A.G.J.; Doeswijk-Voragen, C.H.L.; Gilbert, H.J. The Pseudomonas cellulosa glycoside hydrolase family 51 arabinofuranosidase exhibits wide substrate specificity (2001), Biochem. J., 358, 607-614.
[Tsujibo 2002] Tsujibo, H.; Takada, C.; Wakamatsu, Y.; Kosaka, M.; Tsuji, A.; Miyamoto, K.; Inamori, Y. Cloning and expression of an alpha-L-arabinofuranosidase gene (stxIV) from Streptomyces thermoviolaceus OPC-520 (2002), Biosci. Biotechnol. Biochem., 66, 434-438.
[Shallom 2002a] Shallom, D.; Belakhov, V.; Solomon, D.; Gilead-Gropper, S.; Baasov, T.; Shoham, G.; Shoham, Y. The identification of the acid-base catalyst of alpha-arabinofuranosidase from Geobacillus stearothermophilus T-6, a family 51 glycoside hydrolase (2002), FEBS Lett., 514, 163-167.
[Panagiotou 2003] Panagiotou, G.; Topakas, E.; Economou, L.; Kekos, D.; Macris, B.J.; Christakopoulos, P. Induction, purification, and characterization of two extracellular alpha-L-arabinofuranosidases from Fusarium oxysporum (2003), Can. J. Microbiol., 49, 639-644.
[Numan 2006] Numan, M.T.; Bhosle, N.B. alpha-L-Arabinofuranosidases: the potential applications in biotechnology (2006), J. Ind. Microbiol. Biotechnol., 33, 247-260.
[Proctor 2005] Proctor, M.R.; Taylor, E.J.; Nurizzo, D.; Turkenburg, J.P.; Lloyd, R.M.; Vardakou, M.; Davies, G.J.; Gilbert, H.J. Tailored catalysts for plant cell-wall degradation: redesigning the exo/endo preference of Cellvibrio japonicus arabinanase 43A (2005), Proc. Natl. Acad. Sci. USA, 102, 2697-2702.
[Lagaert 2010] Lagaert, S.; Pollet, A.; Delcour, J.A.; Lavigne, R.; Courtin, C.M.; Volckaert, G. Substrate specificity of three recombinant alpha-L-arabinofuranosidases from Bifidobacterium adolescentis and their divergent action on arabinoxylan and arabinoxylan oligosaccharides (2010), Biochem. Biophys. Res. Commun., 402, 644-650.
[Maehara 2014] Maehara, T.; Fujimoto, Z.; Ichinose, H.; Michikawa, M.; Harazono, K.; Kaneko, S. Crystal structure and characterization of the glycoside hydrolase family 62 alpha-L-arabinofuranosidase from Streptomyces coelicolor (2014), J. Biol. Chem., 289, 7962-7972.
[Contesini 2017] Contesini, F.J.; Liberato, M.V.; Rubio, M.V.; Calzado, F.; Zubieta, M.P.; Riano-Pachon, D.M.; Squina, F.M.; Bracht, F.; Skaf, M.S.; Damasio, A.R. Structural and functional characterization of a highly secreted alpha-L-arabinofuranosidase (GH62) from Aspergillus nidulans grown on sugarcane bagasse (2017), Biochim. Biophys. Acta, 1865, 1758-1769 .
[Mauricio da Fonseca 2018] Mauricio da Fonseca, M.J.; Jurak, E.; Kataja, K.; Master, E.R.; Berrin, J.G.; Stals, I.; Desmet, T.; Van Landschoot, A.; Briers, Y. Analysis of the substrate specificity of alpha-L-arabinofuranosidases by DNA sequencer-aided fluorophore-assisted carbohydrate electrophoresis (2018), Appl. Microbiol. Biotechnol., 102, 10091-10102 .
[Wang 2018a] Wang, W.; Andric, N.; Sarch, C.; Silva, B.T.; Tenkanen, M.; Master, E.R. Constructing arabinofuranosidases for dual arabinoxylan debranching activity (2018), Biotechnol. Bioeng., 115, 41-49 .
[Maruta 2017] Maruta, A.; Yamane, M.; Matsubara, M.; Suzuki, S.; Nakazawa, M.; Ueda, M.; Sakamoto, T. A novel alpha-galactosidase from Fusarium oxysporum and its application in determining the structure of the gum arabic side chain (2017), Enzyme Microb. Technol., 103, 25-33 .
[Matsunaga 2015] Matsunaga, E.; Higuchi, Y.; Mori, K.; Yairo, N.; Oka, T.; Shinozuka, S.; Tashiro, K.; Izumi, M.; Kuhara, S.; Takegawa, K. Identification and characterization of a novel galactofuranose-specific beta-D-galactofuranosidase from Streptomyces species (2015), PLoS ONE, 10, e0137230 .